Nelfe (MGI:MGI:102744)
GO-CAM causal activity model. Organism: Mus musculus.

Annotated activities:
- Nelfe acts causally upstream of or within negative regulation of transcription elongation by RNA polymerase II [mutant phenotype: PMID 21670248]